# methylmalonyl-CoA decarboxylase (Methylmalonyl-CoA decarboxylase, scpB, UniProt P52045)

Organism: Escherichia coli K-12
EC: 4.1.1.41
Copies in the complex: 6

## Reactions catalysed
R-Methylmalonyl-CoA + Hydrogen Ion => Propionyl-CoA + Carbon dioxide

## Function
Catalyzes the decarboxylation of methylmalonyl-CoA to propionyl-CoA. Could be part of a pathway that converts succinate to propionate.